Organism: Homo sapiens
General function: Involved in SH3 domain binding
Specific function: May play a role during maturation and/or organization of muscles cells
Domains: CS (PF04969), CHORD (PF04968)

Associated metabolites
Calcium

References
PMID 10506186

Protein: Integrin beta-1-binding protein 2 (gene ITGB1BP2, UniProt Q9UKP3, HMDBP07743); also called Melusin